L-arginine degradation via ADI pathway in Aliivibrio salmonicida (strain LFI1238) (Vibrio salmonicida (strain LFI1238))

Class: Amino-acid degradation

Sub-pathway: carbamoyl phosphate from L-arginine
Step 1 of 2: Arginine deiminase, gene arcA (VSAL_I0521), UniProt B6EMS7, EC 3.5.3.6
  L-arginine + H2O = L-citrulline + NH4(+) [RHEA:19597]
  Location: Cytoplasm
  Evidence for the pathway: by sequence model
